MNXR195868: R05593

Reaction: 6-Oxo-2-hydroxycyclohexane-1-carboxyl-CoA (MNXM1372009) + H2O (WATER) = H(+) (MNXM1) + 3-hydroxy-6-carboxyhexanoyl-CoA (MNXM732602)
Mass and charge balanced.
Compounds:
- 6-Oxo-2-hydroxycyclohexane-1-carboxyl-CoA (MNXM1372009; seedM:cpd06717), C28H40N7O19P3S, charge -4, SMILES CC(C)(COP(=O)([O-])OP(=O)([O-])OC[C@H]1O[C@@H](N2C=NC3=C(N)N=CN=C32)[C@H](O)[C@@H]1OP(=O)([O-])[O-])[C@@H](O)C(=O)NCCC(=O)NCCSC(=O)C1=C(O)CCCC1O
- H2O (WATER; mnx:WATER), H2O, charge 0, SMILES [H]O[H]
- H(+) (MNXM1; mnx:PROTON), H, charge 1, SMILES [H+]
- 3-hydroxy-6-carboxyhexanoyl-CoA (MNXM732602; chebi:57343), C28H41N7O20P3S, charge -5, SMILES CC(C)(COP(=O)([O-])OP(=O)([O-])OC[C@H]1O[C@@H](N2C=NC3=C2N=CN=C3N)[C@H](O)[C@@H]1OP(=O)([O-])[O-])[C@@H](O)C(=O)NCCC(=O)NCCSC(=O)CC(O)CCCC(=O)[O-]
EC numbers: 3.1.2.-; 3.7.1.21 (6-oxocyclohex-1-ene-1-carbonyl-CoA hydratase)

The same reaction in each source database:
- ModelSEED rxn03872 (R05593; 2-hydroxy-6-oxocyclohexane-1-carbonyl-CoA hydrolase (decyclizing)): H2O + 6-Oxo-2-hydroxycyclohexane-1-carboxyl-CoA = H+ + 3-Hydroxypimelyl-CoA
